SEED subsystem: CBSS-350688.3.peg.1509

Functional roles, each with the reactions it catalyses.

FMN adenylyltransferase (EC 2.7.7.2)
  ATP + FMN + H+ <=> PPi + FAD (rxn00122)
  ATP + Riboflavin <=> ADP + FMN + H+ (rxn00392)
Riboflavin kinase (EC 2.7.1.26)
  ATP + FMN + H+ <=> PPi + FAD (rxn00122)
  ATP + Riboflavin <=> ADP + FMN + H+ (rxn00392)
SSU ribosomal protein S15p (S13e)
  (nothing) <=> Protein biosynthesis (rxn13782)

Class: Clustering-based subsystems